# Hyaluronan-binding protein 2 (gene HABP2, UniProt Q8K0D2, HMDBP13519); also called Plasma hyaluronan-binding protein

Organism: Mus musculus
EC: 3.4.21.-
Specific function: Cleaves the alpha-chain at multiple sites and the beta-chain between 'Lys-53' and 'Lys-54' but not the gamma-chain of fibrinogen and therefore does not initiate the formation of the fibrin clot and does not cause the fibrinolysis directly. It does not cleave (activate) prothrombin and plasminogen but converts the inactive single chain urinary plasminogen activator (pro-urokinase) to the active two chain form. Activates coagulation factor VII (By similarity).
Domains: Trypsin (PF00089), Kringle (PF00051), EGF (PF00008)

## Associated metabolites
Fibrin

## Gene Ontology
Biological process: proteolysis
Cellular component: extracellular space
Molecular function: calcium ion binding; peptidase activity; serine-type endopeptidase activity

## References
PMID 15489334, PMID 9401717, PMID 11379758